Reaction catalysed:
- phytanoyl-CoA + 2-oxoglutarate + O2 = 2-hydroxyphytanoyl-CoA + succinate + CO2
Rhea reactions: phytanoyl-CoA + 2-oxoglutarate + O2 = 2-hydroxyphytanoyl-CoA + succinate + CO2 (RHEA:16065)
Cofactors recorded on its proteins: Fe cation (9), L-ascorbate (9), ATP (4), Mg(2+) (4)
Pathways recorded on its proteins:
- Lipid metabolism; fatty acid metabolism (9)

Swiss-Prot proteins (9 in 8 organisms):
- Arabidopsis thaliana (Mouse-ear cress): PAHX (Q9ZVF6)
- Bos taurus (Bovine): PHYH (O18778)
- Caenorhabditis elegans: ZK550.6 (O62515)
- Dictyostelium discoideum (Social amoeba): DDB_G0349042 (P0DPA0)
- Homo sapiens (Human): PHYH (O14832)
- Mus musculus (Mouse): Phyh (O35386)
- Oryza sativa subsp. japonica (Rice): Os03g0708100 (Q10E49), Os05g0473900 (Q65WW7)
- Rattus norvegicus (Rat): Phyh (P57093)

This is EC 1.14.11.18, phytanoyl-CoA dioxygenase.
Other names: phytanoyl-CoA 2-hydroxylase; phytanoyl-CoA 2 oxoglutarate dioxygenase; phytanoyl-CoA alpha-hydroxylase; phytanoyl-CoA hydroxylase
Class: Oxidoreductases (EC 1.-.-.-) > Acting on paired donors, with incorporation or reduction of molecular oxygen. The oxygen incorporated need not be derived from O2 (EC 1.14.-.-) > With 2-oxoglutarate as one donor, and incorporation of one atom each of oxygen into both donors (EC 1.14.11.-)
Comments:
- Part of the peroxisomal phytanic acid alpha-oxidation pathway.
